MARK2 (Homo sapiens): relations recorded in Comparative Toxicogenomics Database
Gene-to-gene relations here were derived automatically, often by joining two papers through a shared chemical. They need not mean that one gene acts on the other.

MARK2 has its expression controlled by PPARA [PMID 19710929].
MARK2 is affected by 2,2',4,4'-Tetrabromodiphenyl ether [PMID 31675489]; 2,4,6-tribromophenol [PMID 31675489]; 2,4-dibromophenyl 2,4,6-tribromophenyl ether [PMID 31675489]; 3,3',5,5'-tetrabromobisphenol A [PMID 31675489]; Arsenic [PMID 25304211]; CGP 52608 [PMID 28238834]; FR900359 [PMID 37730182]; N(alpha)-methyl-L-tryptophan [PMID 31054353]; Resveratrol [PMID 25888808]; aflatoxin B1 [PMID 27153756, 30157460]; all-trans-retinoic acid [PMID 33167477]; benzo[a]pyrene [PMID 27901495]; bisphenol A [PMID 31675489, 33376534]; bortezomib [PMID 20977926]; cadmium dichloride [PMID 26472689]; caffeine [PMID 35688186]; cisplatin [PMID 27594783]; copper(II) sulfate [PMID 19549813]; coumarin [PMID 35688186]; cyclosporin A [PMID 27989131]; dibutyl phthalate [PMID 30218697]; dicrotophos [PMID 28302478]; lead diacetate [PMID 22839698]; nickel atom [PMID 23195993]; ozone [PMID 35430440].
MARK2 is affected by phorbol 13-acetate 12-myristate [PMID 30218697]; pirinixic acid [PMID 19710929]; quercetin [PMID 35688186]; sunitinib [PMID 31533062]; urethane [PMID 28818685]; zinc protoporphyrin [PMID 22839698].
MARK2 is in a complex with RORA.